RHEA:71863: taurodeoxycholate(out) = taurodeoxycholate(in)

Left side:
- taurodeoxycholate (outside): CHEBI:36261; formula C26H44NO6S, charge -1; SMILES C[C@H](CCC(=O)NCCS(=O)(=O)[O-])[C@H]1CC[C@H]2[C@@H]3CC[C@@H]4C[C@H](O)CC[C@]4(C)[C@H]3C[C@H](O)[C@]12C
Right side:
- taurodeoxycholate (inside): CHEBI:36261; formula C26H44NO6S, charge -1; SMILES C[C@H](CCC(=O)NCCS(=O)(=O)[O-])[C@H]1CC[C@H]2[C@@H]3CC[C@@H]4C[C@H](O)CC[C@]4(C)[C@H]3C[C@H](O)[C@]12C
Reaction SMILES (left to right): [H][C@]12CC[C@]3([H])[C@]([H])(C[C@H](O)[C@@]4(C)[C@@]3([H])CC[C@]4([H])[C@H](C)CCC(=O)NCCS(=O)(=O)[O-])[C@@]1(C)CC[C@@H](O)C2>>[H][C@]12CC[C@]3([H])[C@]([H])(C[C@H](O)[C@@]4(C)[C@@]3([H])CC[C@]4([H])[C@H](C)CCC(=O)NCCS(=O)(=O)[O-])[C@@]1(C)CC[C@@H](O)C2
Status: approved, transport across a membrane, chemically balanced.

Enzymes curated in Swiss-Prot (13 proteins, 7 organisms):
- Mus musculus (Mouse): Slc51b, Organic solute transporter subunit beta (Q80WK2; experimental; PMID:16317684); Slc51a, Organic solute transporter subunit alpha (Q8R000; experimental; PMID:16317684); Slco1a5, Solute carrier organic anion transporter family member 1A5 (Q91YY5; by similarity)
- Rattus norvegicus (Rat): Slco1a5, Solute carrier organic anion transporter family member 1A5 (O88397; experimental; PMID:11093941)
- Bos taurus (Bovine): SLC51B, Organic solute transporter subunit beta (A0JNM1; by similarity); SLC51A, Organic solute transporter subunit alpha (Q3T124; by similarity)
- Danio rerio (Zebrafish) (Brachydanio rerio): slc51a, Organic solute transporter subunit alpha (Q66I08; by similarity)
- Homo sapiens (Human): SLCO1A2, Solute carrier organic anion transporter family member 1A2 (P46721; by similarity); SLC51A, Organic solute transporter subunit alpha (Q86UW1; by similarity); SLC51B, Organic solute transporter subunit beta (Q86UW2; by similarity)
- Leucoraja erinaceus (Little skate) (Raja erinacea): slc51b, Organic solute transporter subunit beta (Q90YM4; by similarity); slc51a, Organic solute transporter subunit alpha (Q90YM5; by similarity)
- Xenopus tropicalis (Western clawed frog) (Silurana tropicalis): slc51a, Organic solute transporter subunit alpha (A9ULC7; by similarity)

Literature: PMID:11093941, PMID:16317684
